Organism: Homo sapiens

Regulation collected from pathway and interaction resources:
1. FOXP3 (Forkhead box protein P3) regulates transcription of [this gene product] [HTRIdb; PMID 20554955]

Intercellular roles and location: intracellular

Target: LYSMD2
Identifier: Q8IV50
Protein name: LysM and putative peptidoglycan-binding domain-containing protein 2